protein-L-histidine (3S)-3-hydroxylase
EC 1.14.11.79
Class: Oxidoreductases > Acting on paired donors, with incorporation or reduction of molecular oxygen > With 2-oxoglutarate as one donor, and incorporation of one atom of oxygen into each donor
Systematic name: protein-L-histidine,2-oxoglutarate:oxygen oxidoreductase (3S-hydroxylating)
Also called: RIOX1 (gene name); RIOX2 (gene name); protein histidyl hydroxylase

## Reaction
- a [protein]-L-histidine + 2-oxoglutarate + O2 = a [protein]-(3S)-3-hydroxy-L-histidine + succinate + CO2

## Reactions in KEGG
- Protein histidine + 2-Oxoglutarate + Oxygen <=> [Protein]-(3S)-3-hydroxy-L-histidine + Succinate + CO2 (R13015)

## Substrates
- [protein]-L-histidine; 2-oxoglutarate; O2

## Products
- [protein]-(3S)-3-hydroxy-L-histidine; succinate; CO2

## Comment
- The human enzymes encoded by the RIOX1 and RIOX2 genes catalyse the hydroxylation of L-histidine residues in the 60S ribosomal proteins Rpl8 and L27a, respectively. Both proteins contain JmjC and winged helix domains, and both also catalyse histone L-lysine demethylation activities.

## Orthologs
- protein-L-histidine (3S)-3-hydroxylase / [histone H3]-trimethyl-L-lysine4/36 demethylase (RIOX1, NO66, K16914): human RIOX1
- protein-L-histidine (3S)-3-hydroxylase / [histone H3]-trimethyl-L-lysine9 demethylase (RIOX2, MINA, K21760): human RIOX2

## History
- EC 1.14.11.79 created 2022

## References
- Ge W et al. Oxygenase-catalyzed ribosome hydroxylation occurs in prokaryotes and humans. Nat Chem Biol 8:960-2 (2012) PMID:23103944
- Bundred JR et al. The emerging roles of ribosomal histidyl hydroxylases in cell biology, physiology and disease. Cell Mol Life Sci 75:4093-4105 (2018) PMID:30151692
